TFTC-type histone acetyl transferase complex
Homo sapiens, CORUM

This complex is a coactivator of estrogen receptor alpha (ERalpha).

Functions: histone acetyltransferase activity; signaling receptor binding; nucleus; DNA topological change; regulation of DNA-templated transcription; signaling; chromosome organization; regulation of RNA biosynthetic process
Purification: cosedimentation through density gradient; chromatography technology; pull down
Reference: PMID 11931763

Subunits (11):
- ESR1 (estrogen receptor 1): Estrogen receptor
- KAT2A (lysine acetyltransferase 2A): Histone acetyltransferase KAT2A
- MED1 (mediator complex subunit 1): Mediator of RNA polymerase II transcription subunit 1
- MED12 (mediator complex subunit 12): Mediator of RNA polymerase II transcription subunit 12
- MED13 (mediator complex subunit 13): Mediator of RNA polymerase II transcription subunit 13
- MED14 (mediator complex subunit 14): Mediator of RNA polymerase II transcription subunit 14
- MED16 (mediator complex subunit 16): Mediator of RNA polymerase II transcription subunit 16
- MED17 (mediator complex subunit 17): Mediator of RNA polymerase II transcription subunit 17
- MED23 (mediator complex subunit 23): Mediator of RNA polymerase II transcription subunit 23
- MED24 (mediator complex subunit 24): Mediator of RNA polymerase II transcription subunit 24
- TRRAP (transformation/transcription domain associated protein): Transformation/transcription domain-associated protein
